# PIP2 regulon

Organism: Saccharomyces cerevisiae S288C
Source: Gene Ontology annotations (SGD)

Activated targets (4):
- POT1 (S000001422), acetyl-CoA C-acyltransferase: target of RNA polymerase II cis-regulatory region sequence-specific DNA binding, direct assay, during or as part of cellular response to oleic acid, PMID 9288897; target of RNA polymerase II cis-regulatory region sequence-specific DNA binding, mutant phenotype, during or as part of cellular response to oleic acid, PMID 9288897; target of DNA-binding transcription activator activity, RNA polymerase II-specific, direct assay, during or as part of cellular response to oleic acid, PMID 10428786; target of DNA-binding transcription activator activity, RNA polymerase II-specific, mutant phenotype, during or as part of cellular response to oleic acid, PMID 10428786; target of positive regulation of transcription by RNA polymerase II, mutant phenotype, during or as part of cellular response to oleic acid, PMID 8972187
- POX1 (S000003173), acyl-CoA oxidase: target of RNA polymerase II cis-regulatory region sequence-specific DNA binding, direct assay, during or as part of cellular response to oleic acid, PMID 9288897; target of RNA polymerase II cis-regulatory region sequence-specific DNA binding, mutant phenotype, during or as part of cellular response to oleic acid, PMID 9288897; target of DNA-binding transcription activator activity, RNA polymerase II-specific, mutant phenotype, during or as part of cellular response to oleic acid, PMID 8972187; target of positive regulation of transcription by RNA polymerase II, mutant phenotype, during or as part of cellular response to oleic acid, PMID 8972187
- CTA1 (S000002664), catalase A: target of DNA-binding transcription activator activity, RNA polymerase II-specific, direct assay, during or as part of cellular response to oleic acid, PMID 10428786; target of DNA-binding transcription activator activity, RNA polymerase II-specific, mutant phenotype, during or as part of cellular response to oleic acid, PMID 10428786
- PIP2 (S000005890), oleate-activated transcription factor PIP2: target of positive regulation of transcription by RNA polymerase II, genetic interaction, PMID 9288897; target of positive regulation of transcription by RNA polymerase II, mutant phenotype, PMID 9288897

Regulator gene: S000005890, oleate-activated transcription factor PIP2
